Reaction: S-adenosyl-L-methionine:magnesium-protoporphyrin-IX O-methyltransferase
KEGG reaction R04237

Equation
S-Adenosyl-L-methionine + Magnesium protoporphyrin <=> S-Adenosyl-L-homocysteine + Magnesium protoporphyrin monomethyl ester

Compounds
S-Adenosyl-L-methionine (C00019, C15H22N6O5S)
S-Adenosyl-L-homocysteine (C00021, C14H20N6O5S)
Magnesium protoporphyrin (C03516, C34H32MgN4O4)
Magnesium protoporphyrin monomethyl ester (C04536, C35H34MgN4O4)

Substrate-product pairs
S-Adenosyl-L-methionine / S-Adenosyl-L-homocysteine (RC00003)
Magnesium protoporphyrin / Magnesium protoporphyrin monomethyl ester (RC00460)

Pathways
Porphyrin metabolism (map00860)
Metabolic pathways (map01100)
Biosynthesis of secondary metabolites (map01110)

Enzymes
magnesium protoporphyrin IX methyltransferase (EC 2.1.1.11)

Orthologs
magnesium-protoporphyrin O-methyltransferase (bchM, chlM, K03428): Arabidopsis CHLM

Cross-references
RHEA: 17812
